PAIP2B (Homo sapiens): relations recorded in Comparative Toxicogenomics Database
Gene-to-gene relations here were derived automatically, often by joining two papers through a shared chemical. They need not mean that one gene acts on the other.

PAIP2B has its expression controlled by INS [PMID 28628672]; NOG [PMID 27188386].
PAIP2B is affected by 3-isobutyl-1-methyl-7H-xanthine [PMID 28628672]; Lactic Acid [PMID 30851411]; N(alpha)-methyl-L-tryptophan [PMID 31054353]; S-(1,2-dichlorovinyl)-L-cysteine [PMID 35811015]; aflatoxin B1 [PMID 22100608]; benzo[a]pyrene [PMID 32234424]; bis(2-ethylhexyl) phthalate [PMID 31163220]; bisphenol A [PMID 28628672]; bisphenol F [PMID 28628672]; cisplatin [PMID 27392435]; dexamethasone [PMID 28628672]; dorsomorphin [PMID 27188386]; doxorubicin [PMID 29803840]; herbicide [PMID 28711546]; hydroquinone [PMID 31256213]; indometacin [PMID 28628672]; lead(0) [PMID 28903495]; leflunomide [PMID 28988120]; methylmercury chloride [PMID 23179753, 27188386]; nickel atom [PMID 24768652, 25583101]; niclosamide [PMID 36318118]; perfluorononanoic acid [PMID 32588087]; silicon dioxide [PMID 25895662]; sodium arsenite [PMID 28589171]; sunitinib [PMID 31533062].
PAIP2B is affected by thimerosal [PMID 27188386]; trichostatin A [PMID 28542535]; triclosan [PMID 30510588]; tris(2-butoxyethyl) phosphate [PMID 29024780]; uranium atom [PMID 15672453]; valproic acid [PMID 19101580, 23179753, 26272509, 27188386, 37505509].